RHEA:72763: anthocyanin A10 + malonyl-CoA = anthocyanin A11 + CoA

Left side:
- anthocyanin A10 [cyanidin 3-O-[6-O-(4-O-β-D-glucosyl-p-coumaroyl)-2-O-(2-O-sinapoyl-β-D-xylosyl)-β-D-glucosyl]-5-O-β-D-glucoside]: CHEBI:192529; formula C58H64O31, charge 0; SMILES COc1cc(/C=C/C(=O)O[C@H]2[C@H](O[C@H]3[C@H](Oc4cc5c(O[C@@H]6O[C@H](CO)[C@@H](O)[C@H](O)[C@H]6O)cc([O-])cc5[o+]c4-c4ccc(O)c(O)c4)O[C@H](COC(=O)/C=C/c4ccc(O[C@@H]5O[C@H](CO)[C@@H](O)[C@H](O)[C@H]5O)cc4)[C@@H](O)[C@@H]3O)OC[C@@H](O)[C@@H]2O)cc(OC)c1O
- malonyl-CoA [malonyl-CoA(5−)]: CHEBI:57384; formula C24H33N7O19P3S, charge -5; SMILES CC(C)(COP(=O)([O-])OP(=O)([O-])OC[C@H]1O[C@@H](n2cnc3c(N)ncnc32)[C@H](O)[C@@H]1OP(=O)([O-])[O-])[C@@H](O)C(=O)NCCC(=O)NCCSC(=O)CC(=O)[O-]
Right side:
- anthocyanin A11 [cyanidin 3-O-[6-O-(4-O-β-D-glucosyl-p-coumaroyl)-2-O-(2-O-sinapoyl-β-D-xylosyl)-β-D-glucosyl]-5-O-(6-O-malonyl-β-D-glucoside)(1−)]: CHEBI:72649; formula C61H65O34, charge -1; SMILES COc1cc(/C=C/C(=O)O[C@H]2[C@H](O[C@H]3[C@H](Oc4cc5c(O[C@@H]6O[C@H](COC(=O)CC(=O)[O-])[C@@H](O)[C@H](O)[C@H]6O)cc([O-])cc5[o+]c4-c4ccc(O)c(O)c4)O[C@H](COC(=O)/C=C/c4ccc(O[C@@H]5O[C@H](CO)[C@@H](O)[C@H](O)[C@H]5O)cc4)[C@@H](O)[C@@H]3O)OC[C@@H](O)[C@@H]2O)cc(OC)c1O
- CoA [coenzyme A(4−)]: CHEBI:57287; formula C21H32N7O16P3S, charge -4; SMILES CC(C)(COP(=O)([O-])OP(=O)([O-])OC[C@H]1O[C@@H](n2cnc3c(N)ncnc32)[C@H](O)[C@@H]1OP(=O)([O-])[O-])[C@@H](O)C(=O)NCCC(=O)NCCS
Reaction SMILES (left to right): COC1=CC(/C=C/C(=O)O[C@H]2[C@H](O[C@H]3[C@H](OC4=CC5=C(C=C([O-])C=C5O[C@@H]5O[C@H](CO)[C@@H](O)[C@H](O)[C@H]5O)[O+]=C4C4=CC(O)=C(O)C=C4)O[C@H](COC(=O)/C=C/C4=CC=C(O[C@@H]5O[C@H](CO)[C@@H](O)[C@H](O)[C@H]5O)C=C4)[C@@H](O)[C@@H]3O)OC[C@@H](O)[C@@H]2O)=CC(OC)=C1O.CC(C)(COP(=O)([O-])OP(=O)([O-])OC[C@H]1O[C@@H](N2C=NC3=C2N=CN=C3N)[C@H](O)[C@@H]1OP(=O)([O-])[O-])[C@@H](O)C(=O)NCCC(=O)NCCSC(=O)CC(=O)[O-]>>COC1=CC(/C=C/C(=O)O[C@H]2[C@H](O[C@H]3[C@H](OC4=CC5=C(C=C([O-])C=C5O[C@@H]5O[C@H](COC(=O)CC(=O)[O-])[C@@H](O)[C@H](O)[C@H]5O)[O+]=C4C4=CC(O)=C(O)C=C4)O[C@H](COC(=O)/C=C/C4=CC=C(O[C@@H]5O[C@H](CO)[C@@H](O)[C@H](O)[C@H]5O)C=C4)[C@@H](O)[C@@H]3O)OC[C@@H](O)[C@@H]2O)=CC(OC)=C1O.CC(C)(COP(=O)([O-])OP(=O)([O-])OC[C@H]1O[C@@H](N2C=NC3=C2N=CN=C3N)[C@H](O)[C@@H]1OP(=O)([O-])[O-])[C@@H](O)C(=O)NCCC(=O)NCCS
Status: approved, chemically balanced.

Enzymes curated in Swiss-Prot (1 proteins, 1 organisms):
- Arabidopsis thaliana (Mouse-ear cress): 5MAT, Malonyl-CoA:anthocyanidin 5-O-glucoside-6''-O-malonyltransferase (Q9LJB4; physiological direction left-to-right; experimental; PMID:17292360)

Literature: PMID:17292360
